RPA49 (SGD:S000005192)
GO-CAM causal activity model. Organism: Saccharomyces cerevisiae S288C.

Annotated activities:
- RPA49 acts in transcription by RNA polymerase I [direct assay: PMID 9837969]
- RPA49 acts in nucleolar large rRNA transcription by RNA polymerase I [genetic interaction: PMID 9121426]
- RPA49 acts in transcription elongation by RNA polymerase I [direct assay: PMID 18160037]
- RPA49 acts in regulation of cell size [high throughput mutant phenotypic: PMID 12089449]
Other statements:
- RPA49 (contributes to DNA-directed RNA polymerase activity) [direct assay: PMID 9837969]
- RPA49 (located in nucleolus) [direct assay: PMID 21263028]
- RPA49 (part of RNA polymerase I complex) [direct assay: PMID 9837969]